CPD1G-408 (cpd26584) in ModelSEED biochemistry

formula C70H127N5O9P, charge -1; SMILES CCCCCCCCCCCCCCCCCC(C)C(=O)CCCCCCCCCCCCCCCCC(C)C1CC1CCCCCCCCCCCCCCCCCCC(=O)OP(=O)([O-])OC[C@H]1O[C@@H](n2cnc3c(N)ncnc32)[C@H](O)[C@@H]1O; InChIKey LFSDBMUVWSIWPX-DYJPECKTSA-M

Synonyms: a trans-keto-C61-meroacyl-adenylate

MetaCyc CPD1G-408

Formed in:
- ATP + a trans-keto-C61-meroacyl-[acp] <=> ADP + Phosphate + ACP + CPD1G-408 (rxn26652, EC 2.3.1.86)
- H2O + ATP + a trans-keto-C61-meroacyl-[acp] <=> PPi + ACP + CPD1G-408 (rxn46900)
Consumed in:
- 2-carboxyl-cerotoyl-CoA + CPD1G-408 <=> CoA + AMP + 2-carboxyl-cerotoyl-pks13 + trans-keto-meroacyl-pks13 (rxn26616, EC 2.1.1.-)
- H+ + RH + 2-carboxyl-cerotoyl-CoA + CPD1G-408 <=> CoA + CO2 + AMP + 3-oxo-C87-trans-keto-mycolate-pks13 (rxn44322)